Organism: Mus musculus
Source: TRRUST v2
Content: regulatory links found by sentence-based text mining and checked by hand

Activated targets (2):
- Neurod1 (neurogenic differentiation 1): PMID 19759004
- Pdx1 (pancreatic and duodenal homeobox 1): PMID 16147997

Targets, direction not stated (3):
- Arx (aristaless related homeobox): PMID 22056672
- Fev (FEV transcription factor, ETS family member): PMID 22013016
- Pdgfra (platelet derived growth factor receptor, alpha polypeptide): PMID 24449836

Transcription factor: Nkx2-2 (NK2 homeobox 2)
